Regulated entity: PBX1
Type: protein
Organism: Homo sapiens
Identifier: P40424
Protein name: Pre-B-cell leukemia transcription factor 1

Curated causal relations that act on it:
1. HOXB8 (Homeobox protein Hox-B8) up-regulates the activity of PBX1 by binding.
  Evidence (PMID 11571641; Homo sapiens, acute myeloid leukemia cell): the ability of HoxB8 to heterodimerizes with endogenous Pbx proteins on DNA alters gene transcription in a manner that prevents progression through an intrinsic genetic differentiation program. In conjunction with Pbx, HoxB8 could alter transcription of Pbx target genes by direct or indirect mechanisms.
2. KLF4 (Krueppel-like factor 4) up-regulates the activity of PBX1 by binding.
  Evidence (PMID 21746878; Homo sapiens, MCF-7 cell): We show that the Pbx1 and Meis2 homeodomain proteins interact with Klf4 and can be recruited to DNA elements comprising a Klf4 site or G C box, with adjacent Meis and Pbx sites. Meis2d and Pbx1a activate expression of p15(Ink4a) and E-cadherin, dependent on the Meis2d transcriptional activation domain. We suggest a model in which genes with Klf4 sites can be cooperatively activated by Meis2/Pbx1 and Klf4, dependent primarily on recruitment by Klf4.
3. PKNOX1 (Homeobox protein PKNOX1) up-regulates the activity of PBX1 by binding.
  Evidence (PMID 9482740; in vitro; 2): we show that Pbx proteins exist as stable heterodimers with a novel homeodomain protein, Prep1. Here we show that Prep1-Pbx interaction presents novel structural features: it is independent of DNA binding and of the integrity of their respective homeodomains, and requires sequences in the N-terminal portions of both proteins. The Prep1-Pbx protein-protein interaction is essential for DNA-binding activity.
4. MECOM (Histone-lysine N-methyltransferase MECOM) increases the expression of PBX1 by transcriptional regulation (indirect).
  Evidence (PMID 19767769; Homo sapiens, leukemia cell): In this study, we identified pbx1, a proto-oncogene in hematopoietic malignancy, as a target gene of evi-1. Overexpression of evi-1 increased pbx1 expression in hematopoietic stem/progenitor cells
5. PBXIP1 (Pre-B-cell leukemia transcription factor-interacting protein 1) down-regulates the activity of PBX1 by binding.
  Evidence (PMID 24488098; Homo sapiens, HEK-293 cell): This protein that we have termed hematopoietic PBX-interacting protein (HPIP) is mainly localized in the cytosol and in small amounts in the nucleus. The region of PBX that interacts with HPIP includes both the homeodomain and immediate N-terminal flanking sequences. Strikingly, electrophoretic mobility shift assays revealed that HPIP inhibits the ability of PBX-HOX heterodimers to bind to target sequences.
6. ZNF462 (Zinc finger protein 462) down-regulates the activity of PBX1 by binding.
  Evidence (PMID 17353115; Chlorocebus aethiops, COS-7 cell): We demonstrated that ZFPIP is expressed in embryonic female genital tract but also in other PBX1 expression domains such as the developing head and the limb buds. We further showed that ZFPIP is able to bind physically and in vivo to PBX1 and moreover, that it prevents the binding of HOXA9/PBX complexes to their consensus DNA site. We suggest that ZFPIP is a new type of PBX1 partner that could participate in PBX1 function during several developmental pathways.